MNXR192953: reaction in the MetaNetX namespace

Reaction: microcin B17 precursor peptide (McbA) + 8 ATP + 8 O2 = microcin B17 precursor peptide containing azole residues + 8 H(+) + 8 ADP + 8 H2O2 + 8 phosphate
Mass and charge balanced.
EC numbers: 1.3.3.16 (oxazoline dehydrogenase); 6.2.2.2 (oxazoline synthase)

The same reaction in each source database:
- MetaCyc RXN-21200: 8 ATP + microcin B17 precursor peptide (McbA) + 8 dioxygen => 8 ADP + 8 phosphate + microcin B17 precursor peptide containing azole residues + 8 hydrogen peroxide + 8 H+
